Reaction: 2-Dehydropantoate + Tetrahydrofolyl-[Glu](6) <-> H2O + alpha-Ketovaline + 5,10-Methylenetetrahydrofolyl-[Glu](6) (SABIO-RK)

Escherichia coli: 3-methyl-2-oxobutanoate hydroxymethyltransferase (EC 2.1.2.11), panB (P31057). Source: Ketopantoate hydroxymethyltransferase. II. Physical, catalytic, and regulatory properties (PMID 6463).
  - 2-Dehydropantoate + Tetrahydrofolyl-[Glu](6) => H2O + alpha-Ketovaline + 5,10-Methylenetetrahydrofolyl-[Glu](6); rate law Hill Cooperativity; pH 6.8, 37 °C; Km(Tetrahydrofolyl-[Glu](6)) 0.00017 M, concentration(2-Dehydropantoate) 0.007 M, Vmax 0.0001117 mol s^-1 g^-1, S_half(Tetrahydrofolyl-[Glu](6)) 0.0001 M